calphostin C
Bos taurus, Comparative Toxicogenomics Database, MeSH C058819

Interactions in context:
- calphostin C inhibits the reaction [3,3',4,5'-tetrahydroxystilbene results in increased expression of HMOX1 protein] (PMID 16243536)
- calphostin C inhibits the reaction [tert-Butylhydroperoxide results in increased activity of PLA2G4A protein] (PMID 16291515)
- calphostin C inhibits the reaction [Tetradecanoylphorbol Acetate results in increased expression of SOD2 mRNA] (PMID 10669635)
